# Alpha-1,6-mannosylglycoprotein 6-beta-N-acetylglucosaminyltransferase A (gene MGAT5, UniProt Q09328, HMDBP01705, locus 2q21.3); also called Alpha-mannoside beta-1,6-N-acetylglucosaminyltransferase, GNT-V, GlcNAc-T V, Mannoside acetylglucosaminyltransferase 5, N-acetylglucosaminyl-transferase V

Organism: Homo sapiens
Type: enzyme
EC: 2.4.1.155
Location: Golgi apparatus membrane; Single-pass type II membrane protein
General function: Involved in alpha-1,6-mannosyl-glycoprotein 6-beta-N-ac
Specific function: Catalyzes the addition of N-acetylglucosamine in beta 1-6 linkage to the alpha-linked mannose of biantennary N-linked oligosaccharides. It is one of the most important enzymes involved in the regulation of the biosynthesis of glycoprotein oligosaccharides.

## Reactions
Uridine diphosphate-N-acetylglucosamine + 6-(2-(N-acetyl-beta-D-glucosaminyl)-alpha-D-mannosyl)-beta-D-mannosyl-R = Uridine 5'-diphosphate + 6-(2,6-bis(N-acetyl-beta-D-glucosaminyl)-alpha-D-mannosyl)-beta-D-mannosyl-R (experimental data)
UDP-N-acetyl-D-glucosamine+ = UDP+ (experimental data; R05991)
UDP-N-acetyl-D-glucosamine+ = UDP+ (experimental data; R07622)

## Pathways
N-Glycan biosynthesis (map00510); protein glycosylation

## Associated metabolites
Uridine diphosphate-N-acetylglucosamine; Uridine 5'-diphosphate; TGF-beta

## Gene Ontology
Biological process: protein N-linked glycosylation via asparagine; post-translational protein modification
Cellular component: integral to membrane; Golgi membrane
Molecular function: alpha-1,6-mannosylglycoprotein 6-beta-N-acetylglucosaminyltransferase activity

## References
PMID 8292036, PMID 10395745